# CDK4
Type: protein
Organism: Homo sapiens
Identifier: P11802
Protein name: Cyclin-dependent kinase 4

Curated causal relations that act on it:
- CCND1 (G1/S-specific cyclin-D1) up-regulates CDK4 by binding.
  Evidence (PMID 23562856; Homo sapiens, breast cancer cell): D-type cyclins (cyclin d1, d2, or d3) and their associated cyclin-dependent kinases (cdk4, cdk6) connect signals from cytokines to the cell cycle machinery, and they propel cells through the g1 restriction point and into the s phase when activated by cyclin d1, cdk4 is able to phosphorylate prb,
  Evidence (PMID 7736585; Homo sapiens): D-type cyclins (cyclin d1, d2, or d3) and their associated cyclin-dependent kinases (cdk4, cdk6) connect signals from cytokines to the cell cycle machinery, and they propel cells through the g1 restriction point and into the s phase when activated by cyclin d1, cdk4 is able to phosphorylate prb,
- CDC25A (M-phase inducer phosphatase 1) up-regulates the activity of CDK4 by dephosphorylation at Tyr17 (AEIGVGAyGTVYKAR).
  Evidence (PMID 27485204; Homo sapiens): Cdc25A mainly promotes G1-S transition by dephosphorylating CDK4 (Y17)-cyclin D, CDK6 (Y24)-cyclin D and CDK2 (T14 and Y15)-cyclin E/A complexes and G2-M progression by dephosphorylating CDK1 (T14 and Y15)-cyclin A/B . Cdc25A mainly promotes G1-S transition by dephosphorylating CDK4 (Y17)-cyclin D, CDK6 (Y24)-cyclin D and CDK2 (T14/Y15)-cyclin E/A complexes and G2-M progression by dephosphorylating CDK1 (T14/Y15)-cyclin A/B .
  Evidence (PMID 23429262; Homo sapiens, HEK-293 cell): Invalidation of CDK4 has no impact by itself on the cell proliferation, but invalidation of CDC25A prevents the dephosphorylation of CDK6 (Y24) and CDK4 (Y17) residues, and impedes their association with CCNDs.
- CAK complex (complex: CDK7, CCNH, MNAT1) up-regulates CDK4 by phosphorylation at Thr172 (YSYQMALtPVVVTLW).
  Evidence (PMID 8139570; Homo sapiens): Phosphorylation of cdk4 on threonine 172 by a cdk-activating kinase (cak). therefore, formation of the cyclin d-cdk4 complex and phosphorylation of the bound catalytic subunit are independently regulated, and in addition to the requirement for cak activity, serum stimulation is required to promote assembly of the complexes in mammalian cells.
- CDK7 (Cyclin-dependent kinase 7) up-regulates CDK4 by phosphorylation at Thr172 (YSYQMALtPVVVTLW).
  Evidence (PMID 8139570; Homo sapiens): Phosphorylation of cdk4 on threonine 172 by a cdk-activating kinase (cak). therefore, formation of the cyclin d-cdk4 complex and phosphorylation of the bound catalytic subunit are independently regulated, and in addition to the requirement for cak activity, serum stimulation is required to promote assembly of the complexes in mammalian cells.
- MYC (Myc proto-oncogene protein) increases the expression of CDK4 by transcriptional regulation.
  Evidence (PMID 12835716; Homo sapiens): C-myc directly activates transcription of cyclin d1, cyclin d2 and cdk4, and leads to cdk 4/6 activation
- CDKN1A (Cyclin-dependent kinase inhibitor 1) down-regulates CDK4 by binding.
  Evidence (PMID 7626805; Homo sapiens): P21cip1 is a cyclin-dependent kinase (cdk) inhibitor that is transcriptionally activated by p53 in response to dna damage.We Have explored the interaction of p21 with the currently known cdks. p21 effectively inhibits cdk2, cdk3, cdk4, and cdk6 kinases.
- CDKN2A (Cyclin-dependent kinase inhibitor 2A) down-regulates CDK4 by binding; target in CyclinD/CDK4.
  Evidence (PMID 16161044; Homo sapiens): The cdk-inhibitor p16 is a tumor suppressor gene that is inactivated in many forms of cancer. In addition, cytoplasmic p16 bound cyclin dependent kinase (cdk)4/6, potentially indicating that p16 could have a function in the cytoplasm.
  Evidence (PMID 8891723; Homo sapiens): The first group, including p16ink4a, p15ink4b,p18ink4cand p19ink4d, is specific for the g1 cdks, cdk4 and cdk6, inhibiting the kinase activity of cyclin d/cdk4-cdk6 complexes on prb.
- CDKN2B (Cyclin-dependent kinase 4 inhibitor B) down-regulates CDK4 by binding.
  Evidence (PMID 9042862; Homo sapiens, lung): We present evidence that the different subcellular location of p15 and p27 ensures the prior access of p15 to cdk4. In the cell, p15 is localized mostly in the cytoplasm, whereas p27 is nuclear. p15 prevails over p27 or a p27 construct consisting of the cdk inhibitory domain tagged with a nuclear localization signal. However, when p15 and p27 are forced to reside in the same subcellular location, either the cytoplasm or the nucleus, p15 no longer prevents p27 from binding to cdk4. These properties allow p15 and p27 to coordinately inhibit cdk4 and cdk2.
- CDKN2C (Cyclin-dependent kinase 4 inhibitor C) down-regulates CDK4 by binding.
  Evidence (PMID 8891723; Homo sapiens): The first group, including p16ink4a, p15ink4b,p18ink4cand p19ink4d, is specific for the g1 cdks,cdk4and cdk6, inhibiting the kinase activity of cyclin d/cdk4-cdk6 complexes on prb.
- 4-(2,6-dichlorobenzamido)-N-(piperidin-4-yl)-pyrazole-3-carboxamide (chemical) down-regulates the activity of CDK4 by chemical inhibition.
  Evidence (PMID 29901072; in vitro): AT7519, a pyrazole 3-carboxyamide compound, was developed by Astex and acts as an inhibitor of CDK1, CDK2, CDK4, CDK6 and CDK9.
- 4-(2,6-dichlorobenzamido)-N-(piperidin-4-yl)-pyrazole-3-carboxamide (chemical) down-regulates CDK4 by chemical inhibition.
  Evidence (Other; Homo sapiens; Selleck)
- N-[6,6-dimethyl-5-[(1-methyl-4-piperidinyl)-oxomethyl]-1,4-dihydropyrrolo[3,4-c]pyrazol-3-yl]-3-methylbutanamide (chemical) down-regulates CDK4 by chemical inhibition.
  Evidence (Other; Homo sapiens; Selleck)
- R547 (chemical) down-regulates CDK4 by chemical inhibition.
  Evidence (Other; Homo sapiens; Selleck)
- R547 (chemical) down-regulates the activity of CDK4 by chemical inhibition.
  Evidence (PMID 22037378; in vitro): Our data set represents the most detailed comprehensive assessment of the reactivity of known and clinical kinase inhibitors across the kinome published to date.   The data also show that for at least 15 of the 27 kinases that are the primary, intended targets for the compounds tested and that are represented in the assay panel, selective inhibitors, as assessed by both absolute selectivity across the kinome and selectivity relative to the primary target, are among the 72 tested here.
- alvocidib (chemical) down-regulates the activity of CDK4 by chemical inhibition.
  Evidence (PMID 22037378; in vitro): Our data set represents the most detailed comprehensive assessment of the reactivity of known and clinical kinase inhibitors across the kinome published to date.   The data also show that for at least 15 of the 27 kinases that are the primary, intended targets for the compounds tested and that are represented in the assay panel, selective inhibitors, as assessed by both absolute selectivity across the kinome and selectivity relative to the primary target, are among the 72 tested here.
- alvocidib (chemical) down-regulates CDK4 by chemical inhibition.
  Evidence (Other; Homo sapiens; Selleck)
- alvocidib hydrochloride (chemical) down-regulates CDK4 by chemical inhibition.
  Evidence (Other; Homo sapiens; Selleck)
- palbociclib (chemical) down-regulates CDK4 by chemical inhibition.
  Evidence (Other; Homo sapiens; Selleck)
- YES1 (Tyrosine-protein kinase Yes) down-regulates CDK4 by phosphorylation at Tyr17 (AEIGVGAyGTVYKAR).
  Evidence (PMID 18479465; Homo sapiens): We purified tyrosine 17 kinases from hela cells and found that the src family non-receptor tyrosine kinase c-yes contributes a large fraction of the tyrosine 17 kinase activity in hela lysatesthis site is equivalent to tyrosine 15 of cyclin dependent kinase 1, which undergoes inhibitory phosphorylation by wee1 and myt1
- LRRC4 (Leucine-rich repeat-containing protein 4) represses the expression of CDK4 by transcriptional regulation (indirect).
  Evidence (PMID 25526788; Homo sapiens, brain): LRRC4/NGL-2 can delay the cell cycle in late G1 by increasing the expression of cell cycle inhibitory molecules (p21, p27) and reducing the expression of cell cycle regulatory proteins (CyclinD1, CDK2, CyclinE, CDK4) via the inhibition of K-Ras/c-Raf/ERK/MAPK, PI-3K/AKT/NF- κB, p70S6/PKC and STAT3, and the upregulation of the JNK2/c-Jun/mp53 signaling pathway.
- TGFB1 (Transforming growth factor beta-1 proprotein) represses the expression of CDK4 by transcriptional regulation (indirect).
  Evidence (PMID 8402878; Homo sapiens, lung): Here we show that tgf beta 1 induces suppression of cdk4 synthesis in g1 in mink lung epithelial cells.